Type: chemical
Organism: Homo sapiens

Targets:
[this chemical] down-regulates EGFR by chemical inhibition. PMID 22452896, Other
[this chemical] down-regulates the activity of EGFR by chemical inhibition. PMID 22037378
[this chemical] down-regulates ERBB2 by chemical inhibition. Other, PMID 22418700
[this chemical] down-regulates the activity of ERBB2 by chemical inhibition. PMID 22037378
[this chemical] down-regulates the activity of ERBB4 by chemical inhibition. PMID 24643470
[this chemical] down-regulates the activity of ErbB receptor family (protein family) by chemical inhibition. PMID 22418700, PMID 22037378, PMID 24643470, PMID 22452896

Regulator: afatinib
Identifier: CHEBI:61390